# Navicixizumab (USAN/INN)
KEGG drug D11126

## Properties
  Formula: C6481H9981N1719O2030S54
  Exact mass: 146098.5544
  Mol weight: 146189.51
  Type: Peptide Bispecific antibody
  Sequence: (Heavy chain) QVQLVQSGAE VKKPGASVKV SCKASGYTFT NYWMHWVRQA PGQGLEWMGD INPSNGRTSY KEKFKRRVTL SVDKSSSTAY MELSSLRSED TAVYFCTIHY DDKYYPLMDY WGQGTLVTVS SASTKGPSVF PLAPCSRSTS ESTAALGCLV KDYFPEPVTV SWNSGALTSG VHTFPAVLQS SGLYSLSSVV TVPSSNFGTQ TYTCNVDHKP SNTKVDKTVE RKCCVECPPC PAPPVAGPSV FLFPPKPKDT LMISRTPEVT CVVVDVSHED PEVQFNWYVD GVEVHNAKTK PREEQFNSTF RVVSVLTVVH QDWLNGKEYK CKVSNKGLPA PIEKTISKTK GQPREPQVYT LPPSREKMTK NQVSLTCLVK GFYPSDIAVE WESNGQPENN YKTTPPMLKS DGSFFLYSKL TVDKSRWQQG NVFSCSVMHE ALHNHYTQKS LSLSPGK (heavy chain) QVQLVQSGAE VKKPGASVKI SCKASGYSFT AYYIHWVKQA PGQGLEWIGY ISNYNRATNY NQKFKGRVTF TTDTSTSTAY MELRSLRSDD TAVYYCARDY DYDVGMDYWG QGTLVTVSSA STKGPSVFPL APCSRSTSES TAALGCLVKD YFPEPVTVSW NSGALTSGVH TFPAVLQSSG LYSLSSVVTV PSSNFGTQTY TCNVDHKPSN TKVDKTVERK CCVECPPCPA PPVAGPSVFL FPPKPKDTLM ISRTPEVTCV VVDVSHEDPE VQFNWYVDGV EVHNAKTKPR EEQFNSTFRV VSVLTVVHQD WLNGKEYKCK VSNKGLPAPI EKTISKTKGQ PREPQVYTLP PSREEMTKNQ VSLTCLVEGF YPSDIAVEWE SNGQPENNYK TTPPMLDSDG SFFLYSELTV DKSRWQQGNV FSCSVMHEAL HNHYTQKSLS LSPGK (Light chain) DIVMTQSPDS LAVSLGERAT ISCRASESVD NYGISFMKWF QQKPGQPPKL LIYAASNQGS GVPDRFSGSG SGTDFTLTIS SLQAEDVAVY YCQQSKEVPW TFGGGTKVEI KRTVAAPSVF IFPPSDEQLK SGTASVVCLL NNFYPREAKV QWKVDNALQS GNSQESVTEQ DSKDSTYSLS STLTLSKADY EKHKVYACEV THQGLSSPVT KSFNRGEC (Disulfide bridge: H22-H96, H135-L218, H148-H204, H223-h221, H224-h222, H227-h225, H230-h228, H261-H321, H367-H425, h22-h96, h133-L'218, h146-h202, h259-h319, h365-h423, L23-L92, L138-L198, L'23-L'92, L'138-L'198)

## Efficacy
  Antineoplastic

## Targets
  DLL4
  VEGFA

## Pathways of the targets
  Ras signaling pathway (hsa04014)
  PI3K-Akt signaling pathway (hsa04151)
  Notch signaling pathway (hsa04330)
  VEGF signaling pathway (hsa04370)
  Pathways in cancer (hsa05200)

## Classification
  Target-based classification of drugs > Signaling molecules and receptors > Cytokines > Growth factors (RTK-binding) > VEGFA
  Target-based classification of drugs > Not elsewhere classified > Environmental information processing > Notch signaling > DLL4

## Comment
  Treatment of cancer

## Cross-references
  CAS: 1638338-43-8
  PubChem: 376219050
